Automatic matches of the figure's words to Homo sapiens gene names (unchecked): ALDH18A1, NOS1, NOS2, ARG2, OAT, PC, CS, GATM, P4HA2

Caption: Integrated metabolic pathway network analysis in NE-affected jejunal tissues. This schematic represents the intricate metabolite-protein networks highlight the involvement of metabolites [Arginine, Glutamate, Proline, Butyric Acid, and Citrate (in green color)] and proteins (GATM and ALDH18A1 shown in yellow and PC, PCK, CS, ACO and IDH shown in turquoise). Glutamate acts as a precursor to arginine, proline, and butanoate metabolites. Butanoate is further connected to acetyl Co-A, indicating metabolic adaptations in pathophysiology of CP induced NE in broiler chickens
Paper: Elevated levels of butyric acid in the jejunum of an animal model of broiler chickens: from early onset of Clostridium perfringens infection to clinical disease of necrotic enteritis. Hemlata Gautam, et al. J Anim Sci Biotechnol. 2024;15(NA). PMC11531110, F9
Pathway figure: Integrated metabolic pathway network analysis in NE-affected jejunal tissues
